# PKP2

Organism: Saccharomyces cerevisiae
Source: iPTMnet
Note: the organism is that of the substrates

Substrates (phosphorylation sites) (4):
- YPR137C-A (gag protein): S47 (PhosphoGRID); PMID 17330950, 19779198, 21177495
- STE20 (mitogen-activated protein kinase kinase kinase kinase STE20): T218 (PhosphoGRID); PMID 21177495
- PDA1 (pyruvate dehydrogenase (acetyl-transferring) subunit E1 alpha): S313 (PhosphoGRID); PMID 11875433, 17287358, 17330950, 17563356, 17761666, 18180296, 18407956, 19684113, 19779198, 20702584, 21126336, 21177495 and 1 more
- DIG1 (Dig1p): S395 (PhosphoGRID); PMID 15665377, 18407956, 19684113, 19779198, 20489023, 21177495
